MNXR164808: 4alpha-methylsterol monooxygenase

Reaction: 6 an oxidized b-type cytochrome (MNXM726594) + (3beta,9beta)-4alpha-demethyl-4alpha-carboxy-9,19-cyclolanost-3-ol (MNXM819376) + 4 H2O (WATER) = 6 a reduced b-type cytochrome (MNXM726611) + 3 O2 (MNXM735438) + cycloartanol (MNXM9915)
Not balanced or not checked.
Compounds:
- an oxidized b-type cytochrome (MNXM726594; metacycM:Cytochromes-B-Oxidized), C34H30FeN4O4*, charge -1, SMILES [*][Fe-]123N4C5=CC6=[N+]1C(=CC1=C(C=C)C(C)=C(C=C7C(C)=C(CCC(=O)[O-])C(=[N+]72)C=C4C(CCC(=O)[O-])=C5C)N13)C(C)=C6C=C
- (3beta,9beta)-4alpha-demethyl-4alpha-carboxy-9,19-cyclolanost-3-ol (MNXM819376; metacycM:CPD-22131), C30H49O3, charge -1, SMILES CC(C)CCC[C@@H](C)[C@H]1CC[C@@]2(C)[C@@H]3CC[C@H]4[C@](C)(C(=O)[O-])[C@@H](O)CC[C@@]45C[C@@]35CC[C@]12C
- H2O (WATER; mnx:WATER), H2O, charge 0, SMILES [H]O[H]
- a reduced b-type cytochrome (MNXM726611; metacycM:Cytochromes-B-Reduced), C34H30FeN4O4*, charge -2, SMILES [*][Fe-2]123N4C5=CC6=[N+]1C(=CC1=C(C=C)C(C)=C(C=C7C(C)=C(CCC(=O)[O-])C(=[N+]72)C=C4C(CCC(=O)[O-])=C5C)N13)C(C)=C6C=C
- O2 (MNXM735438; chebi:15379), O2, charge 0, SMILES O=O
- cycloartanol (MNXM9915; metacycM:CPD-4181), C30H52O, charge 0, SMILES CC(C)CCC[C@@H](C)[C@H]1CC[C@@]2(C)[C@@H]3CC[C@H]4C(C)(C)[C@@H](O)CC[C@@]45C[C@@]35CC[C@]12C
EC numbers: 1.14.18.9 (4alpha-methylsterol monooxygenase)

The same reaction in each source database:
- MetaCyc RXN-20433: cycloartanol + 6 a ferrocytochrome b5 + 3 dioxygen + 5 H+ => (3beta,9beta)-4alpha-demethyl-4alpha-carboxy-9,19-cyclolanost-3-ol + 6 a ferricytochrome b5 + 4 H2O
